Causal activity model. Organism: Mus musculus.

1. activity of Ostn [mutant phenotype: PMID 38232727]
   is causally upstream of or within step 2 (cell fate determination) [mutant phenotype: PMID 38232727]

2. cell fate determination
   occurs in: fibro/adipogenic progenitor cell [PMID 38232727]

3. activity of Ostn [mutant phenotype: PMID 38232727]
   is causally upstream of or within response to activity [mutant phenotype: PMID 38232727]

4. activity of Ostn [mutant phenotype: PMID 38232727]
   is causally upstream of or within muscle cell cellular homeostasis [mutant phenotype: PMID 38232727]

5. activity of Ostn [mutant phenotype: PMID 38232727]
   is causally upstream of or within adipose tissue development [mutant phenotype: PMID 38232727]

6. activity of Ostn [mutant phenotype: PMID 38232727]
   is causally upstream of or within step 7 (gene expression) [mutant phenotype: PMID 38232727]

7. gene expression
   input: Filip1l [PMID 38232727]

8. activity of Ostn [mutant phenotype: PMID 38232727]
   is causally upstream of or within step 9 (apoptotic process) [mutant phenotype: PMID 38232727]

9. apoptotic process
   occurs in: fibro/adipogenic progenitor cell [PMID 38232727]

10. activity of Ostn [mutant phenotype: PMID 38232727]
   is causally upstream of or within step 11 (cell population proliferation) [mutant phenotype: PMID 38232727]

11. cell population proliferation
   occurs in: fibro/adipogenic progenitor cell [PMID 38232727]

12. activity of Foxo3 [direct assay: PMID 38232727]
   is causally upstream of or within step 13 (gene expression) [direct assay: PMID 38232727]

13. gene expression
   input: Filip1l [PMID 38232727]

14. activity of Ostn [mutant phenotype: PMID 38232727]
   is causally upstream of or within phagocytosis [mutant phenotype: PMID 38232727]

15. activity of Foxo3 [mutant phenotype: PMID 38232727]
   is causally upstream of or within phagocytosis [mutant phenotype: PMID 38232727]

16. activity of Filip1l [mutant phenotype: PMID 38232727]
   is causally upstream of or within gene expression [mutant phenotype: PMID 38232727]

17. activity of Filip1l [mutant phenotype: PMID 38232727]
   is causally upstream of or within response to activity [mutant phenotype: PMID 38232727]

18. activity of Filip1l [mutant phenotype: PMID 38232727]
   is causally upstream of or within connective tissue replacement involved in inflammatory response wound healing [mutant phenotype: PMID 38232727]

19. activity of Filip1l [mutant phenotype: PMID 38232727]
   is causally upstream of or within fatty acid metabolic process [mutant phenotype: PMID 38232727]

20. DNA binding, enabled by Foxo3 [direct assay: PMID 38232727]

Gene products: Filip1l, Foxo3, Ostn

Model: Filip1, Foxo3, Ostn mouse PMID:38232727